Ortholog: dynactin 6
KEGG ortholog K10428
Symbol: DCTN6

## Pathways
Phagosome (map04145)
Motor proteins (map04814)
Vasopressin-regulated water reabsorption (map04962)
Amyotrophic lateral sclerosis (map05014)
Huntington disease (map05016)
Pathways of neurodegeneration - multiple diseases (map05022)
Salmonella infection (map05132)

## Functional classification
KEGG Orthology (KO) > Brite Hierarchies > Protein families: genetic information processing > Chromosome and associated proteins
KEGG Orthology (KO) > Brite Hierarchies > Protein families: signaling and cellular processes > Cytoskeleton proteins
Chromosome and associated proteins > Eukaryotic type > Centrosome formation proteins > Microtubules and associated factors > Dynactin complex
Cytoskeleton proteins > Eukaryotic cytoskeleton proteins > Microtubules > Tubulin-binding proteins > Dynactins

## Genes in model organisms
Homo sapiens (human): DCTN6
Mus musculus (house mouse): Dctn6
Drosophila melanogaster (fruit fly): DCTN6-p27
Caenorhabditis elegans (nematode): dnc-6
Rattus norvegicus (rat): Dctn6
Danio rerio (zebrafish): dctn6

## References
Ichikawa K et al. Cloning and characterization of a novel gene, WS-3, in human chromosome 8p11-p12. Gene 189:277-87 (1997) PMID:9168138
Murdock DG et al. Up-regulation of nuclear and mitochondrial genes in the skeletal muscle of mice lacking the heart/muscle isoform of the adenine nucleotide translocator. J Biol Chem 274:14429-33 (1999) doi:10.1074/jbc.274.20.14429
